# Palmitoyltransferase ZDHHC5 (gene ZDHHC5, UniProt Q9C0B5, HMDBP12029, locus 11q12.1); also called Zinc finger DHHC domain-containing protein 5, Zinc finger protein 375, DHHC-5

Organism: Homo sapiens
EC: 2.3.1.225
Specific function: Palmitoyl acyltransferase for the G-protein coupled receptor SSTR5. Also palmitoylates FLOT2 (By similarity).

## Reactions
Palmityl-CoA+protein-cysteine = S-palmitoyl protein + Coenzyme A (experimental data)

## Associated metabolites
Palmityl-CoA; Coenzyme A

## Gene Ontology
Biological process: protein palmitoylation
Cellular component: integral to membrane; plasma membrane
Molecular function: metal ion binding; zinc ion binding; palmitoyltransferase activity